MNXR170417: 12-hydroxyjasmonoyl-L-amino acid 12-hydroxylase

Reaction: 2 reduced [NADPH--hemoprotein reductase] + 2 O2 + a 12-hydroxyjasmonyl-L-alpha-amino acid = 2 oxidized [NADPH--hemoprotein reductase] + a 12-hydroxy-12-oxojasmonyl-L-alpha-amino acid + 3 H2O
Not balanced or not checked.
Compounds:
- reduced [NADPH--hemoprotein reductase] (MNXM1090405; rheaG:11964)
- O2 (MNXM735438; chebi:15379), O2, charge 0, SMILES O=O
- a 12-hydroxyjasmonyl-L-alpha-amino acid (MNXM742188; chebi:138374), C14H19NO5*, charge -1, SMILES [*][C@H](NC(=O)CC1CCC(=O)C1C/C=C\CCO)C(=O)[O-]
- oxidized [NADPH--hemoprotein reductase] (MNXM1090406; rheaG:11965)
- a 12-hydroxy-12-oxojasmonyl-L-alpha-amino acid (MNXM742202; chebi:138464), C14H16NO6*, charge -2, SMILES [*][C@H](NC(=O)CC1CCC(=O)C1C/C=C\CC(=O)[O-])C(=O)[O-]
- H2O (WATER; mnx:WATER), H2O, charge 0, SMILES [H]O[H]
EC numbers: 1.14.14.49 (12-hydroxyjasmonoyl-L-amino acid 12-hydroxylase)

The same reaction in each source database:
- Rhea 55056: a 12-hydroxyjasmonyl-L-alpha-amino acid + 2 reduced [NADPH--hemoprotein reductase] + 2 O2 = a 12-hydroxy-12-oxojasmonyl-L-alpha-amino acid + 2 oxidized [NADPH--hemoprotein reductase] + 3 H2O + 3 H(+)
